(3R)-hydroxy-(13Z,16Z,19Z,22Z)-octacosatetraenoyl-CoA = (2E,13Z,16Z,19Z,22Z)-octacosapentaenoyl-CoA + H2O
Rhea reaction RHEA:39363

Left side:
- (3R)-hydroxy-(13Z,16Z,19Z,22Z)-octacosatetraenoyl-CoA [(3R,13Z,16Z,19Z,22Z)-3-hydroxyoctacosatetraenoyl-CoA(4−)]: CHEBI:76422; formula C49H78N7O18P3S, charge -4; SMILES CCCCC/C=C\C/C=C\C/C=C\C/C=C\CCCCCCCCC[C@@H](O)CC(=O)SCCNC(=O)CCNC(=O)[C@H](O)C(C)(C)COP(=O)([O-])OP(=O)([O-])OC[C@H]1O[C@@H](n2cnc3c(N)ncnc32)[C@H](O)[C@@H]1OP(=O)([O-])[O-]
Right side:
- (2E,13Z,16Z,19Z,22Z)-octacosapentaenoyl-CoA [(2E,13Z,16Z,19Z,22Z)-octacosapentaenoyl-CoA(4−)]: CHEBI:76428; formula C49H76N7O17P3S, charge -4; SMILES CCCCC/C=C\C/C=C\C/C=C\C/C=C\CCCCCCCCC/C=C/C(=O)SCCNC(=O)CCNC(=O)[C@H](O)C(C)(C)COP(=O)([O-])OP(=O)([O-])OC[C@H]1O[C@@H](n2cnc3c(N)ncnc32)[C@H](O)[C@@H]1OP(=O)([O-])[O-]
- H2O [water]: CHEBI:15377; formula H2O, charge 0; SMILES O
Reaction SMILES (left to right): CCCCC/C=C\C/C=C\C/C=C\C/C=C\CCCCCCCCC[C@@H](O)CC(=O)SCCNC(=O)CCNC(=O)[C@H](O)C(C)(C)COP(=O)([O-])OP(=O)([O-])OC[C@H]1O[C@@H](N2C=NC3=C2N=CN=C3N)[C@H](O)[C@@H]1OP(=O)([O-])[O-]>>CCCCC/C=C\C/C=C\C/C=C\C/C=C\CCCCCCCCC/C=C/C(=O)SCCNC(=O)CCNC(=O)[C@H](O)C(C)(C)COP(=O)([O-])OP(=O)([O-])OC[C@H]1O[C@@H](N2C=NC3=C2N=CN=C3N)[C@H](O)[C@@H]1OP(=O)([O-])[O-].[H]O[H]
Status: approved, chemically balanced.
Gene Ontology function: GO:0080023 (2E)-enoyl-CoA hydratase activity
Specific form of: a (3R)-3-hydroxyacyl-CoA = a (2E)-enoyl-CoA + H2O (RHEA:26526)

Literature: PMID:18554506
